Synthesis and colonic activation of CAA
Carbutamide, an Obsolete Anti-Diabetic Drug, Has Potential as a Potent Anticolitic Agent via Azo-Conjugation with Mesalazine. Sanghyun Ju, et al. Pharmaceutics. 2025 Dec;17(12). PMC12736148, F1

Synthesis and colonic activation of CAA. (A) Synthetic scheme of CAA. (B) Proposed metabolic pathway involving microbial activation of CAA into CBT and 5-ASA. CBT: carbutamide, CAA: CBT azo-linked with salicylic acid, 5-ASA: Mesalazine
